kanamycin biosynthetic gene cluster from Streptomyces kanamyceticus (MIBiG BGC0000702)

Organism: Streptomyces kanamyceticus (NCBI taxon 1967)
Biosynthetic class: saccharide
Locus: AB164642.1
Annotation: completeness unknown, quality questionable.

Compounds
kanamycin: C18H36N4O11, 484.2381 Da; SMILES C1[C@H]([C@@H]([C@H]([C@@H]([C@H]1N)O[C@@H]2[C@@H]([C@H]([C@@H]([C@H](O2)CN)O)O)O)O)O[C@@H]3[C@@H]([C@H]([C@@H]([C@H](O3)CO)O)N)O)N; bioactivity: antibacterial; database ids pubchem:6032

Genes, in cluster order
kac (BAD20749.1; 176 aa, + strand): aminoglycoside 6'-N-acetyltransferase. predicted role: biosynthetic, additional
BAD20750.1 (382 aa, - strand): hypothetical protein
BAD20751.1 (195 aa, - strand): hypothetical protein
BAD20752.1 (70 aa, + strand): hypothetical protein
BAD20753.1 (369 aa, + strand): transcriptional regulator
BAD20754.1 (343 aa, + strand): dehydrogenase. predicted role: biosynthetic; domain order PKS_ER
BAD20755.1 (413 aa, + strand): transport protein. predicted role: transport
BAD20756.1 (392 aa, + strand): aminotransferase. predicted role: biosynthetic, additional; domain order Aminotran_3
BAD20757.1 (508 aa, + strand): oxidoreductase
BAD20758.1 (427 aa, + strand): aminotransferase. predicted role: biosynthetic; domain order Aminotran_1_2
BAD20759.1 (390 aa, + strand): 2-deoxy-scyllo-inosose synthase. predicted role: biosynthetic; domains DOIS, Fe-ADH, DHQ_synthase
BAD20760.1 (373 aa, + strand): dehydrogenase. predicted role: biosynthetic, additional
BAD20761.1 (51 aa, + strand): hypothetical protein
BAD20762.1 (418 aa, + strand): glycosyltransferase. predicted role: biosynthetic, additional; domains Glycos_transf_1
BAD20763.1 (249 aa, + strand): hypothetical protein. predicted role: biosynthetic, additional; domains PIG-L
BAD20764.1 (419 aa, + strand): aminotransferase. predicted role: biosynthetic; domain order Aminotran_1_2
BAD20765.1 (285 aa, + strand): hypothetical protein. predicted role: biosynthetic, additional; domains PhyH
BAD20766.1 (352 aa, + strand): hypothetical protein. predicted role: biosynthetic, additional; domains RmlD_sub_bind
kmr (BAD20767.1; 277 aa, + strand): 16S rRNA methylase. predicted role: resistance
BAD20768.1 (414 aa, + strand): glycosyltransferase. predicted role: biosynthetic, additional; domains Glycos_transf_1
BAD20769.1 (335 aa, + strand): hypothetical protein
BAD20770.1 (132 aa, + strand): hypothetical protein
BAD20771.1 (223 aa, - strand): hypothetical protein
BAD20772.1 (593 aa, + strand): dehydrogenase. predicted role: biosynthetic, additional

References: PMID 15303497